Pathway figure: Polyhydroxyalkanoate and its efficient production: an eco-friendly approach towards development
Paper: Polyhydroxyalkanoate and its efficient production: an eco-friendly approach towards development. Rutika Sehgal, et al. 3 Biotech. 2020 Dec;10(12):549. PMC7686412, F2

Caption: Metabolic routes towards biopolyester synthesis. Triangles depict targets for inhibitors enabling biopolyester synthesis. The biosynthetic pathway of PHB, a scl-PHA starts when two molecules of acetyl-Co-A get condensed to form acetoacetyl-CoA with the help of the enzyme 3-ketothiolase. The acetoacetyl-CoA is then reduced to (R)-3- hydroxybutyryl-CoA which is catalyzed by (R)-specific acetoacetyl-CoA reductase (Rehm )
